Ortholog: coronin-7
KEGG ortholog K18619
Symbol: CORO7

Functional classification:
KEGG Orthology (KO) > Brite Hierarchies > Protein families: signaling and cellular processes > Cytoskeleton proteins
Cytoskeleton proteins > Eukaryotic cytoskeleton proteins > Actin filaments / Microfilaments > Actin-binding proteins > Cross-linking proteins

Genes in model organisms:
Homo sapiens (human): CORO7-PAM16, CORO7
Mus musculus (house mouse): Coro7
Drosophila melanogaster (fruit fly): pod1
Caenorhabditis elegans (nematode): pod-1
Rattus norvegicus (rat): Coro7
Danio rerio (zebrafish): coro7

References:
Rybakin V et al. Crn7 interacts with AP-1 and is required for the maintenance of Golgi morphology and protein export from the Golgi. J Biol Chem 281:31070-8 (2006) doi:10.1074/jbc.M604680200
Uetrecht AC and Bear JE. Coronins: the return of the crown. Trends Cell Biol 16:421-6 (2006) doi:10.1016/j.tcb.2006.06.002
